Proposed mechanism of the HZ-6d-mediated HCV suppressionHZ-6d may induce the activation of caspase 8 and caspase 3 via death receptors (DRs)-mediated apoptosis pathway
A Quinoline Derivative HZ-6d Induces Antiviral Activity Against Hepatitis C Virus Via Apoptosis-Mediated Cytotoxicity. GEDE NGURAH RSI SUWARDANA, et al. Kobe J Med Sci. 2025;71(2). PMC12638098, F6

A proposed mechanism of the HZ-6d-mediated HCV suppressionHZ-6d may induce the activation of caspase 8 and caspase 3 via death receptors (DRs)-mediated apoptosis pathway. HZ-6d may induce p53 activation and p53 phosphorylation, resulting in activation of caspase 3. The activated caspase-3 may cleave HCV NS5A protein, thereby suppressing HCV replication
